Organism: Rhodococcus opacus (strain B4)

Sub-pathway: L-glutamate from N-formimidoyl-L-glutamate (hydrolase route)
Step 1 of 1: Formimidoylglutamase, gene hutG (ROP_47370), UniProt C1BBD1, EC 3.5.3.8
  N-formimidoyl-L-glutamate + H2O = formamide + L-glutamate [RHEA:22492]
  Cofactors: Mn(2+)
  Evidence for the pathway: by sequence model

Pathway: L-histidine degradation into L-glutamate (amino-acid degradation) in Rhodococcus opacus (strain B4).
